Pathway: purine nucleotide biosynthesis
Organism: Escherichia coli O6:H1 (strain CFT073 / ATCC 700928 / UPEC)

Class: Purine metabolism

Regulator: HTH-type transcriptional repressor PurR, gene purR (c2052), UniProt Q8FH72
  Function: Is the main repressor of the genes involved in the de novo synthesis of purine nucleotides, regulating purB, purC, purEK, purF, purHD, purL, purMN and guaBA expression. PurR is allosterically activated to bind its cognate DNA by binding the purine corepressors, hypoxanthine or guanine, thereby effecting transcription repression.
